Pathway figure: Cell adhesion molecules nectins and associating proteins: Implications for physiology and pathology
Paper: Cell adhesion molecules nectins and associating proteins: Implications for physiology and pathology. Hisakazu OGITA, et al. Proc Jpn Acad Ser B Phys Biol Sci. 2010 Jun 11;86(6):621-629. PMC3081173, F4
Text mining of the figure suggests these Homo sapiens genes: VTN, RHOA, CDC42, SPRY2
Text mining of the figure suggests these Mus musculus genes: Vtn, Rhoa, ras, Cdc42, Spry2, Src

Caption: Regulation of cell movement and proliferation by nectins and Necl-5. (A) Necl-5, integrin αvβ3 and PDGF receptor form a complex at the leading edge of a moving cell and enhance cell movement by inducing c-Src and Rap1 activation, which leads to the activation of Rac together with the inhibition of RhoA. The ternary complex also enhances cell proliferation by inducing the activation of the Ras-mediated signalling pathway through inhibiting Necl-5-associated sprouty2 (Spry2). At this stage, nectins and cadherins are sparsely distributed on the cell surface. (B) The initial cell–cell contact is formed by the trans-interaction of nectin-3 with Necl-5. At this stage, the reorganization of the actin cytoskeleton starts with the activation of Cdc42 and Rac. (C) The trans-interaction of nectin-3 with Necl-5 is transient, and Necl-5 is subsequently downregulated from the cell surface by endocytosis. Next, trans-interaction of nectins occurs. (D) Cadherins are recruited to nectin-based cell–cell adhesion sites and homophilically interact in trans to form adherens junctions (AJs). At this stage, integrin αvβ3 becomes inactive by the action of trans-interacting nectins. Due to the downregulation of Necl-5 from the cell surface, Spry2 is released from Necl-5 and is tyrosine-phosphorylated by c-Src and becomes active to inhibit the Ras-mediated cell proliferation signals. The intracellular signalling mediated by integrin αvβ3 and PDGF receptor is then suppressed, resulting in the inhibition of cell movement and proliferation (contact inhibition).
